gibberellin 3-oxidase (GA3ox1, UniProt Q39103)

Organism: Arabidopsis thaliana
Cofactors: Fe2+, Ascorbic acid
EC: 1.4.11.15; 1.4.11.-

Function
Gibberellin 3-oxidase is an enzyme in the cytosol that catalyzes several reactions in gibberellin biosynthesis. It converts gibberellin A15 into gibberellin A37, gibberellin A44 open lactone into gibberellin A38, gibberellin A24 into gibberellin A36, gibberellin A9 into the active gibberellin A4, and gibberellin A20 into the active gibberellin A1. It requires Fe2+ and L-ascorbate as cofactors. In Arabidopsis thaliana, gibberellin 3-oxidase is encoded by 4 differentially expressed genes (GA3ox1, GA3ox2, GA3ox3, GA3ox4).

Reactions catalysed
gibberellin A15 + Oxygen + Oxoglutaric acid => Gibberellin A37 + Carbon dioxide + Succinic acid
gibberellin A44 open lactone + Hydrogen Ion + Oxygen + Oxoglutaric acid => Gibberellin A38 + Succinic acid + Carbon dioxide + Water
gibberellin A20 + Oxoglutaric acid + Oxygen => gibberellin A1 + Succinic acid + Carbon dioxide
gibberellin A9 + Oxoglutaric acid + Oxygen => gibberellin A4 + Succinic acid + Carbon dioxide
gibberellin A24 + Oxygen + Oxoglutaric acid => gibberellin A36 + Carbon dioxide + Succinic acid
gibberellin A20 + Oxygen + Oxoglutaric acid => gibberellin A4 + Carbon dioxide + Succinic acid
Gibberellin A20 + 2-Oxoglutarate + Oxygen => gibberellin A1 + Succinate + Carbon dioxide
gibberellin A9 + 2-Oxoglutarate + Oxygen => gibberellin A4 + Succinate + Carbon dioxide